Level of organisation: Molecular
Cell type: eukaryotic cell
Component: process gene expression (GO:0010467), action abnormal
Upstream events: Increased, ER binding to DNA (classical pathway); Increased, ER binding to T.F. to DNA (non-classical pathway); Increase, DNA damage; Increased, Non-genomic signaling; Histone acetylation, increase
Downstream events: Altered, Protein Production; Cell differentiation, altered

Name: Altered, Gene Expression
Key event 1239, AOP-Wiki

Part of:
- Estrogen receptor activation leading to breast cancer (AOP 200, as key event)
- Histone deacetylase inhibition leads to neural tube defects (AOP 275, as key event)
- Retinoic acid receptor antagonism during neurodevelopment leading to impaired learning and memory (AOP 533, as key event)

How it works:
It is well documented that alterations of histone acetylation have an impact on gene expression. Therefore if the acetylation status of the epigenetic set-up at the regulatory sequences of genes is altered, this leads to changes in gene expression.

How it is measured or detected:
Gene specific alterations in histone acetylation at gene regulatory seqences can be measured by chromatin immunoprecipitation (ChIPs) and gene expression analysis by RT-qPCR or whole transcriptomics (RNAseq, gene chips).